EC 3.2.1.193: ginsenosidase type I

Reaction catalysed:
- a protopanaxadiol-type ginsenoside with two glucosyl residues at position 3 + H2O = a protopanaxadiol-type ginsenoside with one glucosyl residue at position 3 + D-glucopyranose
- a protopanaxadiol-type ginsenoside with one glucosyl residue at position 3 + H2O = a protopanaxadiol-type ginsenoside with no glycosidic modifications at position 3 + D-glucopyranose
- a protopanaxadiol-type ginsenoside with two glycosyl residues at position 20 + H2O = a protopanaxadiol-type ginsenoside with a single glucosyl residue at position 20 + a monosaccharide
Comments:
- The enzyme hydrolyzes the 3-O-beta-D-(1->2)-glucosidic bond, the 3-O-beta-D-glucopyranosyl bond and the 20-O-beta-D-(1->6)-glycosidic bond of protopanaxadiol-type ginsenosides.
- It usually leaves a single glucosyl residue attached at position 20 and one or no glucosyl residues at position 3.
- Starting with a ginsenoside that is glycosylated at both positions (e.g. ginsenoside Rb1, Rb2, Rb3, Rc or Rd), the most common products are ginsenoside F2 and ginsenoside C-K, with low amounts of ginsenoside Rh2.
Class: Hydrolases (EC 3.-.-.-) > Glycosylases (EC 3.2.-.-) > Glycosidases, i.e. enzymes hydrolyzing O- and S-glycosyl compounds (EC 3.2.1.-)
